L21_leader regulon
Macrococcus caseolyticus JCSC5402, RegPrecise 3

Biological process: Ribosome biogenesis
Regulator family: RF00559
Regulog: L21_leader - Staphylococcaceae
Regulator type: RNA regulatory element
Size: 2 genes in 1 operons
Method: comparative genomics reconstruction; positions are relative to the first gene's start codon

Regulated operons:
- rplU-ysxB. Element: AAGCTACATACAACC... at -86 (score 47.5). Genes: rplU (MCCL_1285): LSU ribosomal protein L21p; ysxB (MCCL_1284): FIG139598: Potential ribosomal protein.
